Reaction: S-adenosyl-L-homocysteine + Ginkgotoxin + H(+) = S-adenosyl-L-methionine + pyridoxine
Mass and charge balanced.

The same reaction in each source database:
- MetaCyc: pyridoxine + S-adenosyl-L-methionine => ginkgotoxin + S-adenosyl-L-homocysteine + H+

Names: pyridoxine O-methylation
EC numbers: 2.1.1
Source identifiers: MetaCyc RXN-20798
MetaNetX MNXR165096
